Disease: Vesicular stomatitis fever
KEGG disease H02509
Category: Viral infectious disease

Vesicular stomatitis fever is an infectious disease caused by Vesicular stomatitis virus (VSV), belonging to the genus Vesiculovirus, within the family Rhabdoviridae and the order Mononegavirales of -ssRNA viruses. Clinical disease has been observed in cattle, horses, pigs and camel. The VSV is zoonotic and causes flu-like symptom. Encephalitis is rare but may occur in children. The transmission is more likely by trans-cutaneous or transmucosal route.

Pathogens
Vesicular stomatitis Indiana virus
Vesicular stomatitis New Jersey virus

Classification
Human diseases in ICD-11 classification > 01 Certain infectious or parasitic diseases > Certain arthropod-borne viral fevers > 1D4Y  Other specified arthropod-borne viral fevers
Genome-based classification of infectious diseases > Viral infections > Infections caused by -ssRNA viruses

Cross-references
ICD-11: 1D4Y
MeSH: D054243

References
Sur JH et al. Vesicular stomatitis virus infection and neuropathogenesis in the murine model are associated with apoptosis. Vet Pathol 40:512-20 (2003) doi:10.1354/vp.40-5-512
Kumar B et al. Zoonotic Viral Diseases of Equines and Their Impact on Human and Animal Health. Open Virol J 12:80-98 (2018) doi:10.2174/1874357901812010080
